Relations of Homo sapiens COX10 in KEGG, through Pathway Commons
Pathway Commons derived these pairs by rule from the database's reactions. Any PMIDs belong to those reactions, and may not test the pair.

COX10 catalyses a step that follows the step catalysed by FDFT1; GGPS1 [PMID 8078902, 12928484, 16698791].